Nt5c (MGI:MGI:1354954)
GO-CAM causal activity model. Organism: Mus musculus.

Annotated activities:
- Nt5c has 5'-nucleotidase activity [PMID 10681516]
- Nt5c acts causally upstream of or within deoxyribonucleotide catabolic process [PMID 10681516]
- Nt5c has phosphatase activity [PMID 1914521]
Other statements:
- Nt5c (located in mitochondrion) [PMID 18614015]